IGHV4-4 (Homo sapiens): relations recorded in Comparative Toxicogenomics Database

IGHV4-4 is affected by capecitabine [PMID 36183961].